PRELID1-TRIAP1 (TP53-regulated inhibitor of apoptosis 1, O43715, Q9Y255), Homo sapiens

Lipid metabolism enzyme curated in SwissLipids (SLC:000000010). Curated reactions: 1.

1. 1 1,2-diacyl-sn-glycero-3-phosphate => 1 1,2-diacyl-sn-glycero-3-phosphate (RHEA:36436)